MNXR176642: heptadecanoyl-[acp] elongase/decarboxylase

Reaction: malonyl-CoA + a heptodecanoyl-[acp] = 2 CO2 + octadec-1-ene + CoA + ACP
Not balanced or not checked.
Compounds:
- malonyl-CoA (MNXM1106093; chebi:57384), C24H33N7O19P3S, charge -5, SMILES CC(C)(COP(=O)([O-])OP(=O)([O-])OC[C@H]1O[C@@H](N2C=NC3=C2N=CN=C3N)[C@H](O)[C@@H]1OP(=O)([O-])[O-])[C@@H](O)C(=O)NCCC(=O)NCCSC(=O)CC(=O)[O-]
- a heptodecanoyl-[acp] (MNXM97695; metacycM:Heptadecanoyl-ACPs), C31H57N3O9PS*2, charge -1, SMILES [*]N[C@@H](COP(=O)([O-])OCC(C)(C)[C@@H](O)C(=O)NCCC(=O)NCCSC(=O)CCCCCCCCCCCCCCCC)C([*])=O
- CO2 (MNXM13; chebi:16526), CO2, charge 0, SMILES O=C=O
- octadec-1-ene (MNXM65286; chebi:30824), C18H36, charge 0, SMILES C=CCCCCCCCCCCCCCCCC
- CoA (MNXM727276; chebi:57287), C21H32N7O16P3S, charge -4, SMILES CC(C)(COP(=O)([O-])OP(=O)([O-])OC[C@H]1O[C@@H](N2C=NC3=C2N=CN=C3N)[C@H](O)[C@@H]1OP(=O)([O-])[O-])[C@@H](O)C(=O)NCCC(=O)NCCS
- ACP (MNXM740696; seedM:cpd11493)
EC numbers: 2.3.1.-

The same reaction in each source database:
- ModelSEED rxn23513 (heptadecanoyl-[acp] elongase/decarboxylase; RXN-13259.c): 3 H+ + Malonyl-CoA + Heptadecanoyl-ACPs = CoA + 2 CO2 + ACP + 1-octadecene
